iEcHS_1320: genome-scale metabolic model of Escherichia coli HS
A model in the BiGG Models knowledgebase.

The model has 2753 reactions, 1963 metabolites and 1320 genes. Metabolites by compartment: cytosol 1105, periplasm 473, extracellular space 385.

Subsystems (reactions, genes):
- Extracellular exchange: 384, 0
- Transport, Inner Membrane: 326, 239
- Transport, Outer Membrane Porin: 271, 6
- Glycerophospholipid Metabolism: 239, 23
- Cofactor and Prosthetic Group Biosynthesis: 228, 180
- Alternate Carbon Metabolism: 201, 177
- Nucleotide Salvage Pathway: 140, 77
- Cell Envelope Biosynthesis: 129, 46
- Inorganic Ion Transport and Metabolism: 116, 74
- Lipopolysaccharide Biosynthesis / Recycling: 56, 43
- Membrane Lipid Metabolism: 52, 15
- Oxidative Phosphorylation: 49, 89
- Transport, Outer Membrane: 46, 24
- Arginine and Proline Metabolism: 41, 40
- Murein Recycling: 38, 29
- Unassigned: 27, 34
- Purine and Pyrimidine Biosynthesis: 26, 22
- Tyrosine, Tryptophan, and Phenylalanine Metabolism: 23, 24
- tRNA Charging: 22, 23
- Glycolysis/Gluconeogenesis: 22, 32
- Threonine and Lysine Metabolism: 19, 19
- Transport Outer Membrane Porin: 18, 4
- Valine, Leucine, and Isoleucine Metabolism: 16, 15
- Aromatic Acid Breakdown: 16, 17
- Murein Biosynthesis: 15, 9
- Cysteine Metabolism: 14, 25
- Citric Acid Cycle: 14, 21
- Methionine Metabolism: 14, 13
- Glycine and Serine Metabolism: 14, 13
- Transport: 14, 9
- Nitrogen Metabolism: 13, 16
- Pentose Phosphate Pathway: 12, 12
- Pyruvate Metabolism: 11, 28
- Alanine and Aspartate Metabolism: 10, 13
- Histidine Metabolism: 10, 9
- Methylglyoxal Metabolism: 9, 8
- Folate Metabolism: 9, 10
- 4 hydroxyphenylacetate catabolism: 9, 8
- Anaplerotic Reactions: 8, 10
- Lipopolysaccharide Biosynthesis,  Recycling: 8, 4
- Intracellular demand: 7, 0
- Transport Inner Membrane: 7, 5
- Reactions with no subsystem: 6, 6
- Glutamate Metabolism: 6, 10
- Transport; Inner Membrane: 6, 1
- Exchange: 5, 6
- Biomass and maintenance functions: 4, 1
- Glyoxylate Metabolism: 4, 4
- Alternate Carbon source: 3, 5
- penicillin breakdown: 3, 5
- Lysine Metabolism: 3, 3
- Lipopolysaccharide Biosynthesis Recycling: 2, 6
- Alternate Carbon metabolism: 1, 2
- Histidine metabolism: 1, 0
- Transport Outer Membrane: 1, 5
- Translation: 1, 1
- Tyrosine metabolism: 1, 1
- Tryptophan metabolism: 1, 1
- Phenylalanine Metabolism: 1, 5
- purine metabolism: 1, 1

Biomass reaction E. coli biomass objective function (iJO1366) - WT - with 53.95 GAM estimate: 0.000223 10-Formyltetrahydrofolate [cytosol] + 0.000223 2-Demethylmenaquinol 8 [cytosol] + 2.5e-05 [2Fe-2S] iron-sulfur cluster [cytosol] + 0.000248 [4Fe-4S] iron-sulfur cluster [cytosol] + 0.000223 5-Methyltetrahydrofolate [cytosol] + 0.000279 Acetyl-CoA [cytosol] + 0.000223 Adenosylcobalamin [cytosol] + 0.499149 L-Alanine [cytosol] + 0.000223 S-Adenosyl-L-methionine [cytosol] + 0.28742 L-Arginine [cytosol] + 0.234232 L-Asparagine [cytosol] + 0.234232 L-Aspartate [cytosol] + 54.12 ATP [cytosol] + 0.000116 Bis-molybdopterin guanine dinucleotide [cytosol] + 2e-06 Biotin [cytosol] + 0.004952 Calcium [cytosol] + 0.000223 Chorismate [cytosol] + 0.004952 Chloride [cytosol] + 0.002944 Cardiolipin (tetrahexadecanoyl, n-C16:0) [periplasm] + 0.00229 Cardiolipin (tetrahexadec-9-enoyl, n-C16:1) [periplasm] + 0.00118 Cardiolipin (tetraoctadec-11-enoyl, n-C18:1) [periplasm] + 0.000168 Coenzyme A [cytosol] + 2.4e-05 Co2+ [cytosol] + 0.008151 Core oligosaccharide lipid A [extracellular space] + 0.129799 CTP [cytosol] + 0.000674 Copper [cytosol] + 0.088988 L-Cysteine [cytosol] + 0.024805 DATP [cytosol] + 0.025612 DCTP [cytosol] + 0.025612 DGTP [cytosol] + 0.024805 DTTP [cytosol] + 0.000223 Enterochelin [cytosol] + 0.000223 Flavin adenine dinucleotide oxidized [cytosol] + 0.006388 Fe2+ [cytosol] + 0.007428 Iron (Fe3+) [cytosol] + 0.255712 L-Glutamine [cytosol] + 0.255712 L-Glutamate [cytosol] + 0.595297 Glycine [cytosol] + 0.154187 Glycogen [cytosol] + 0.000223 Reduced glutathione [cytosol] + 0.209121 GTP [cytosol] + 48.7529 H2O [cytosol] + 0.000223 Heme O [cytosol] + 0.092056 L-Histidine [cytosol] + 0.282306 L-Isoleucine [cytosol] + 0.18569 Potassium [cytosol] + 0.437778 L-Leucine [cytosol] + 3e-06 Lipoate (protein bound) [cytosol] + 0.333448 L-Lysine [cytosol] + 3.1e-05 Malonyl CoA [cytosol] + 0.149336 L-Methionine [cytosol] + 0.008253 Magnesium [cytosol] + 0.000223 5,10-Methylenetetrahydrofolate [cytosol] + 0.000658 Manganese [cytosol] + 7e-06 Molybdate [cytosol] + 7e-06 Molybdopterin cytosine dinucleotide [cytosol] + 7e-06 Molybdopterin guanine dinucleotide [cytosol] + 0.000223 Menaquinol 8 [cytosol] + 0.001345 Two linked disacharide tripeptide murein units (uncrosslinked, middle of chain) [periplasm] + 0.000605 Two disacharide linked murein units, tripeptide crosslinked tetrapeptide (A2pm->D-ala) (middle of chain) [periplasm] + 0.005381 Two linked disacharide tetrapeptide murein units (uncrosslinked, middle of chain) [periplasm] + 0.005448 Two disacharide linked murein units, tetrapeptide corsslinked tetrapeptide (A2pm->D-ala) (middle of chain) [periplasm] + 0.000673 Three disacharide linked murein units (tetrapeptide crosslinked tetrapeptide (A2pm->D-ala) & tetrapeptide corsslinked tetrapeptide (A2pm->D-ala)) (middle of chain) [periplasm] + 0.001787 Nicotinamide adenine dinucleotide [cytosol] + 4.5e-05 Nicotinamide adenine dinucleotide - reduced [cytosol] + 0.000112 Nicotinamide adenine dinucleotide phosphate [cytosol] + 0.000335 Nicotinamide adenine dinucleotide phosphate - reduced [cytosol] + 0.012379 Ammonium [cytosol] + 0.000307 Nickel [cytosol] + 0.012366 Phosphatidylethanolamine (dihexadecanoyl, n-C16:0) [cytosol] + 0.031798 Phosphatidylethanolamine (dihexadecanoyl, n-C16:0) [periplasm] + 0.009618 Phosphatidylethanolamine (dihexadec-9enoyl, n-C16:1) [cytosol] + 0.024732 Phosphatidylethanolamine (dihexadec-9enoyl, n-C16:1) [periplasm] + 0.004957 Phosphatidylethanolamine (dioctadec-11-enoyl, n-C18:1) [cytosol] + 0.012747 Phosphatidylethanolamine (dioctadec-11-enoyl, n-C18:1) [periplasm] + 0.005707 Phosphatidylglycerol (dihexadecanoyl, n-C16:0) [cytosol] + 0.004892 Phosphatidylglycerol (dihexadecanoyl, n-C16:0) [periplasm] + 0.004439 Phosphatidylglycerol (dihexadec-9-enoyl, n-C16:1) [cytosol] + 0.003805 Phosphatidylglycerol (dihexadec-9-enoyl, n-C16:1) [periplasm] + 0.002288 Phosphatidylglycerol (dioctadec-11-enoyl, n-C18:1) [cytosol] + 0.001961 Phosphatidylglycerol (dioctadec-11-enoyl, n-C18:1) [periplasm] + 0.180021 L-Phenylalanine [cytosol] + 0.000223 Protoheme [cytosol] + 0.214798 L-Proline [cytosol] + 0.03327 Putrescine [cytosol] + 0.000223 Pyridoxal 5'-phosphate [cytosol] + 0.000223 Ubiquinol-8 [cytosol] + 0.000223 Riboflavin [cytosol] + 0.209684 L-Serine [cytosol] + 0.000223 Siroheme [cytosol] + 0.004126 Sulfate [cytosol] + 0.006744 Spermidine [cytosol] + 9.8e-05 Succinyl-CoA [cytosol] + 0.000223 5,6,7,8-Tetrahydrofolate [cytosol] + 0.000223 Thiamine diphosphate [cytosol] + 0.246506 L-Threonine [cytosol] + 0.055234 L-Tryptophan [cytosol] + 0.133993 L-Tyrosine [cytosol] + 5.5e-05 Undecaprenyl diphosphate [cytosol] + 0.140101 UTP [cytosol] + 0.411184 L-Valine [cytosol] + 0.000324 Zinc [cytosol] => 53.95 ADP [cytosol] + 53.95 H+ [cytosol] + 53.9459 Phosphate [cytosol] + 0.749831 Diphosphate [cytosol]

Biomass reaction E. coli biomass objective function (iJO1366) - core - with 53.95 GAM estimate: 0.000223 10-Formyltetrahydrofolate [cytosol] + 2.6e-05 [2Fe-2S] iron-sulfur cluster [cytosol] + 0.000223 2-Octaprenyl-6-hydroxyphenol [cytosol] + 0.00026 [4Fe-4S] iron-sulfur cluster [cytosol] + 0.513689 L-Alanine [cytosol] + 0.000223 S-Adenosyl-L-methionine [cytosol] + 0.295792 L-Arginine [cytosol] + 0.241055 L-Asparagine [cytosol] + 0.241055 L-Aspartate [cytosol] + 54.1248 ATP [cytosol] + 0.000122 Bis-molybdopterin guanine dinucleotide [cytosol] + 2e-06 Biotin [cytosol] + 0.005205 Calcium [cytosol] + 0.005205 Chloride [cytosol] + 0.000576 Coenzyme A [cytosol] + 2.5e-05 Co2+ [cytosol] + 0.133508 CTP [cytosol] + 0.000709 Copper [cytosol] + 0.09158 L-Cysteine [cytosol] + 0.026166 DATP [cytosol] + 0.027017 DCTP [cytosol] + 0.027017 DGTP [cytosol] + 0.026166 DTTP [cytosol] + 0.000223 Flavin adenine dinucleotide oxidized [cytosol] + 0.006715 Fe2+ [cytosol] + 0.007808 Iron (Fe3+) [cytosol] + 0.26316 L-Glutamine [cytosol] + 0.26316 L-Glutamate [cytosol] + 0.612638 Glycine [cytosol] + 0.215096 GTP [cytosol] + 48.6015 H2O [cytosol] + 0.094738 L-Histidine [cytosol] + 0.290529 L-Isoleucine [cytosol] + 0.195193 Potassium [cytosol] + 0.019456 KDO(2)-lipid IV(A) [extracellular space] + 0.450531 L-Leucine [cytosol] + 0.343161 L-Lysine [cytosol] + 0.153686 L-Methionine [cytosol] + 0.008675 Magnesium [cytosol] + 0.000223 5,10-Methylenetetrahydrofolate [cytosol] + 0.000691 Manganese [cytosol] + 7e-06 Molybdate [cytosol] + 0.013894 Two disacharide linked murein units, pentapeptide crosslinked tetrapeptide (A2pm->D-ala) (middle of chain) [periplasm] + 0.001831 Nicotinamide adenine dinucleotide [cytosol] + 0.000447 Nicotinamide adenine dinucleotide phosphate [cytosol] + 0.013013 Ammonium [cytosol] + 0.000323 Nickel [cytosol] + 0.017868 Phosphatidylethanolamine (dihexadecanoyl, n-C16:0) [cytosol] + 0.045946 Phosphatidylethanolamine (dihexadecanoyl, n-C16:0) [periplasm] + 0.054154 Phosphatidylethanolamine (dihexadec-9enoyl, n-C16:1) [cytosol] + 0.02106 Phosphatidylethanolamine (dihexadec-9enoyl, n-C16:1) [periplasm] + 0.185265 L-Phenylalanine [cytosol] + 0.000223 Protoheme [cytosol] + 0.221055 L-Proline [cytosol] + 0.000223 Pyridoxal 5'-phosphate [cytosol] + 0.000223 Riboflavin [cytosol] + 0.215792 L-Serine [cytosol] + 0.000223 Siroheme [cytosol] + 0.004338 Sulfate [cytosol] + 0.000223 5,6,7,8-Tetrahydrofolate [cytosol] + 0.000223 Thiamine diphosphate [cytosol] + 0.253687 L-Threonine [cytosol] + 0.056843 L-Tryptophan [cytosol] + 0.137896 L-Tyrosine [cytosol] + 5.5e-05 Undecaprenyl diphosphate [cytosol] + 0.144104 UTP [cytosol] + 0.423162 L-Valine [cytosol] + 0.000341 Zinc [cytosol] => 53.95 ADP [cytosol] + 53.95 H+ [cytosol] + 53.9457 Phosphate [cytosol] + 0.773903 Diphosphate [cytosol]